Reaction: NADH (MNXM10) + H(+) (MNXM1) + 3-Oxononadecanoyl Coenzyme A (MNXM744552) = 3-Hydroxynonadecanoyl Coenzyme A (MNXM744543) + NAD(+) (MNXM8)
Mass and charge balanced.

The same reaction in each source database:
- BiGG: H+ + Nicotinamide adenine dinucleotide - reduced + 3-Oxononadecanoyl Coenzyme A = Nicotinamide adenine dinucleotide + 3-Hydroxynonadecanoyl Coenzyme A
- VMH: Nicotinamide adenine dinucleotide + 3-Hydroxynonadecanoyl Coenzyme A => h + Nicotinamide adenine dinucleotide - reduced + 3-Oxononadecanoyl Coenzyme A

Names: 3-Hydroxyacyl Coenzyme A Dehydrogenase

Source identifiers: BiGG HMR_3176, VMH HMR_3176
MetaNetX MNXR158626
